Ethanolamine degradation in Salmonella paratyphi A (strain ATCC 9150 / SARB42)

Class: Amine and polyamine degradation

Member: Ethanolamine ammonia-lyase small subunit, gene eutC (SPA0411), UniProt Q5PI32, EC 4.3.1.7
  ethanolamine = acetaldehyde + NH4(+) [RHEA:15313]
  Cofactors: adenosylcob(III)alamin
  Location: Bacterial microcompartment
  Function: Catalyzes the deamination of various vicinal amino-alcohols to oxo compounds. Allows this organism to utilize ethanolamine as the sole source of nitrogen and carbon in the presence of external vitamin B12.
  Evidence for the pathway: by sequence model
